SynGO synapse annotation of Gucy1b1
GO-CAM causal activity model. Organism: Rattus norvegicus.
Rationale: Fig. 6, Labeling for sGCβ concentrates at the presynaptic active zone Antibody characterized in Zabel et al., 1998, 1999.. Experimental description: Rat brains are used for the ultrastructural localization of NOS1 in synapses. Literal from M&M: "Tissue preparation. All procedures related to the care and treatment of animals were in accordance with institutional and National Institutes of Health guidelines. Ten male Sprague Dawley rats (200-350 gm; Charles River, Raleigh, NC)
Gene products: Gucy1b1

Annotated activities:
1. activity of Gucy1b1 [PMID 12388603]
   occurs in: presynaptic active zone cytoplasmic component (part of glutamatergic synapse (part of hippocampal formation)) [PMID 12388603]